Reaction: NADH (MNXM10) + H(+) (MNXM1) + styrene (MNXM732935) + O2 (MNXM735438) = (R)-styrene oxide (MNXM31681) + NAD(+) (MNXM8) + H2O (WATER)
Mass and charge balanced.
Compounds:
- NADH (MNXM10; chebi:57945), C21H27N7O14P2, charge -2, SMILES NC(=O)C1=CN([C@@H]2O[C@H](COP(=O)([O-])OP(=O)([O-])OC[C@H]3O[C@@H](N4C=NC5=C4N=CN=C5N)[C@H](O)[C@@H]3O)[C@@H](O)[C@H]2O)C=CC1
- H(+) (MNXM1; mnx:PROTON), H, charge 1, SMILES [H+]
- styrene (MNXM732935; chebi:27452), C8H8, charge 0, SMILES C=CC1=CC=CC=C1
- O2 (MNXM735438; chebi:15379), O2, charge 0, SMILES O=O
- (R)-styrene oxide (MNXM31681; chebi:45389), C8H8O, charge 0, SMILES C1=CC=C([C@@H]2CO2)C=C1
- NAD(+) (MNXM8; chebi:57540), C21H26N7O14P2, charge -1, SMILES NC(=O)C1=CC=C[N+]([C@@H]2O[C@H](COP(=O)([O-])OP(=O)([O-])OC[C@H]3O[C@@H](N4C=NC5=C4N=CN=C5N)[C@H](O)[C@@H]3O)[C@@H](O)[C@H]2O)=C1
- H2O (WATER; mnx:WATER), H2O, charge 0, SMILES [H]O[H]

The same reaction in each source database:
- MetaCyc: styrene + dioxygen + NADH + H+ => (R)-2-phenyloxirane + H2O + NAD+
- ModelSEED: NADH + O2 + H+ + Styrene = H2O + NAD + (R)-2-phenyloxirane

Names: alkene monooxygenase
EC numbers: 1.14.13.69 (alkene monooxygenase)
Source identifiers: MetaCyc RXN-17597, ModelSEED rxn45017
MetaNetX MNXR121028
